Organism: Secale cereale (Rye)

Member: Daphnetin O-methyltransferase 1, gene OMT1, UniProt Q84XW5, EC 2.1.1.-
  7,8-dihydroxycoumarin + S-adenosyl-L-methionine => 7-hydroxy-8-methoxycoumarin + S-adenosyl-L-homocysteine + H(+) [RHEA:68960] PMID:12480941
  Evidence for the pathway: experimental (PMID:12480941)

Pathway: Aromatic compound metabolism in Secale cereale (Rye).
